Malonyl-CoA biosynthesis in Clostridioides difficile (strain 630) (Peptoclostridium difficile)

Class: Lipid metabolism

Sub-pathway: malonyl-CoA from acetyl-CoA
Step 1 of 1: Acetyl-coenzyme A carboxylase carboxyl transferase subunit beta, gene accD (CD630_19370), UniProt Q187P6, EC 2.1.3.15
  N(6)-carboxybiotinyl-L-lysyl-[protein] + acetyl-CoA = N(6)-biotinyl-L-lysyl-[protein] + malonyl-CoA [RHEA:54728]
  Cofactors: Zn(2+)
  Location: Cytoplasm
  Evidence for the pathway: by sequence model
